STRADA
Type: protein
Organism: Homo sapiens
Identifier: Q7RTN6
Protein name: STE20-related kinase adapter protein alpha

Targets:
- STRADA up-regulates the activity of STK11 by binding. PMID 12805220
- STRADA up-regulates the quantity of STK11 by phosphorylation at Ser428. PMID 17482549